An enzyme

## Reaction
2 ATP + hydrogenobyrinic acid + 2 L-glutamine + 2 H2O = 2 ADP + 2 phosphate + hydrogenobyrinic acid a,c-diamide + 2 L-glutamate

## Reactions in KEGG
Hydrogenobyrinate + 2 L-Glutamine + 2 ATP + 2 H2O <=> Hydrogenobyrinate a,c diamide + 2 Orthophosphate + 2 L-Glutamate + 2 ADP (R05224)

## Substrates
ATP; hydrogenobyrinic acid; L-glutamine; H2O

## Products
ADP; phosphate; hydrogenobyrinic acid a,c-diamide; L-glutamate

## Pathways
Porphyrin metabolism (map00860)
Metabolic pathways (map01100)

Name of this enzyme: hydrogenobyrinic acid a,c-diamide synthase (glutamine-hydrolysing)
EC 6.3.5.9
Class: Ligases > Forming carbon-nitrogen bonds > Carbon-nitrogen ligases with glutamine as amido-N-donor
Systematic name: hydrogenobyrinic-acid:L-glutamine amido-ligase (AMP-forming)
Also called: CobB

## Comment
This enzyme, which participates in the aerobic (late cobalt insertion) cobalamin biosynthesis pathway, generates hydrogenobyrinate a,c-diamide, the substrate required by EC 6.6.1.2, cobaltochelatase, which adds cobalt to the macrocycle. The equivalent reaction in the anaerobic cobalamin biosynthesis pathway is catalysed by EC 6.3.5.11, cobyrinate a,c-diamide synthase.

## Orthologs
cobyrinic acid a,c-diamide synthase (cobB-cbiA, K02224)

## History
EC 6.3.5.9 created 2004

## References
Debussche L et al. Purification and characterization of cobyrinic acid a,c-diamide synthase from Pseudomonas denitrificans. J Bacteriol 172:6239-44 (1990) PMID:2172209
Warren MJ et al. The biosynthesis of adenosylcobalamin (vitamin B12). Nat Prod Rep 19:390-412 (2002) PMID:12195810
